Organism: Caenorhabditis elegans

Components:
- ZK686.3 (Probable dolichyl-diphosphooligosaccharide--protein glycosyltransferase subunit 3, UniProt P34669)
- ostb-1 (Dolichyl-diphosphooligosaccharide--protein glycosyltransferase 48 kDa subunit, UniProt P45971)
- stt-3 (Dolichyl-diphosphooligosaccharide--protein glycosyltransferase subunit stt-3, UniProt P46975)
- dad-1 (Dolichyl-diphosphooligosaccharide--protein glycosyltransferase subunit dad-1, UniProt P52872)
- ostd-1 (Dolichyl-diphosphooligosaccharide--protein glycosyltransferase subunit 2, UniProt P91390)
- ribo-1 (Dolichyl-diphosphooligosaccharide--protein glycosyltransferase subunit 1, UniProt Q9GZH4)

EC: 2.4.99.18
Evidence: biological system reconstruction evidence based on inference from background scientific knowledge used in manual assertion (ECO:0005547)
References: PMID 23691084

Complex: Oligosaccharyltransferase complex
Complex Portal accession: CPX-968
Also called: OST complex

Transfers the dolicholphosphate-linked core oligosaccharide to selected Asn-X-Ser/Thr sequences of the nascent polypeptide chain, a key step in N-glycosylation of secretory and membrane-bound proteins in the lumen of the endoplasmic reticulum.

Gene Ontology: dolichyl-diphosphooligosaccharide-protein glycotransferase activity (GO:0004579); oligosaccharyltransferase complex (GO:0008250); protein N-linked glycosylation (GO:0006487)